One subsystem of Curated model of A. baumannii AYE (BioModels MODEL2406250007), a genome-scale metabolic model of Acinetobacter baumannii AYE: 1 reaction.

- ATP [cytosol] + H2O [cytosol] + Maltose [extracellular space] → ADP [cytosol] + H+ [cytosol] + Maltose [cytosol] + Phosphate [cytosol]. Maltose transport via ABC system (EC 3.6.3.19), no gene assigned. Rhea 22134, 22135; MetaNetX MNXR101362.

Subsystem: MLT transport